Curated chemical-gene interactions, Comparative Toxicogenomics Database
Organism: Rattus norvegicus

Interactions in context:
- [Chondroitin Sulfates binds to the compound] which binds to FGF16 protein (PMID 15385557)

Compound: Dermatan Sulfate (MeSH D003871)
